Organism: Homo sapiens

Receptors in cell-cell communication lists:
- GABBR1 (Gamma-aminobutyric acid type B receptor subunit 1): listed by CellPhoneDB v5; Signaling by GABA; ligand-receptor
- GABBR2 (Gamma-aminobutyric acid type B receptor subunit 2): listed by CellPhoneDB v5; Signaling by GABA; ligand-receptor
- GABRA1+GABRB2: listed by CellPhoneDB v5; Signaling by GABA; ligand-receptor
- GABRA1+GABRB2+GABRD: listed by CellPhoneDB v5; Signaling by GABA; ligand-receptor
- GABRA1+GABRB2+GABRG2: listed by CellPhoneDB v5; Signaling by GABA; ligand-receptor
- GABRA1+GABRB3: listed by CellPhoneDB v5; Signaling by GABA; ligand-receptor
- GABRA1+GABRB3+GABRG2: listed by CellPhoneDB v5; Signaling by GABA; ligand-receptor
- GABRA2+GABRB3+GABRG2: listed by CellPhoneDB v5; Signaling by GABA; ligand-receptor
- GABRA3+GABRB3+GABRE: listed by CellPhoneDB v5; Signaling by GABA; ligand-receptor
- GABRA3+GABRB3+GABRG2: listed by CellPhoneDB v5; Signaling by GABA; ligand-receptor
- GABRA3+GABRB3+GABRQ: listed by CellPhoneDB v5; Signaling by GABA; ligand-receptor
- GABRA4+GABRB2+GABRD: listed by CellPhoneDB v5; Signaling by GABA; ligand-receptor
- GABRA4+GABRB3+GABRD: listed by CellPhoneDB v5; Signaling by GABA; ligand-receptor
- GABRA4+GABRB3+GABRG2: listed by CellPhoneDB v5; Signaling by GABA; ligand-receptor
- GABRA5+GABRB3+GABRG2: listed by CellPhoneDB v5; Signaling by GABA; ligand-receptor
- GABRA6+GABRB3+GABRD: listed by CellPhoneDB v5; Signaling by GABA; ligand-receptor
- GABRA6+GABRB3+GABRG2: listed by CellPhoneDB v5; Signaling by GABA; ligand-receptor

Ligand: GABA (made or released through SLC6A12+GAD2)